Ubiquinone biosynthesis in Shigella boydii serotype 4 (strain Sb227)

Class: Cofactor biosynthesis

Member: 4-hydroxybenzoate octaprenyltransferase, gene ubiA (SBO_4077), UniProt Q31TU8, EC 2.5.1.39
  all-trans-octaprenyl diphosphate + 4-hydroxybenzoate = 4-hydroxy-3-(all-trans-octaprenyl)benzoate + diphosphate [RHEA:27782]
  Cofactors: Mg(2+)
  Location: Cell inner membrane; Multi-pass membrane protein
  Evidence for the pathway: by sequence model
Member: Chorismate pyruvate-lyase, gene ubiC (SBO_4078), UniProt Q31TU7, EC 4.1.3.40
  chorismate = 4-hydroxybenzoate + pyruvate [RHEA:16505]
  Location: Cytoplasm
  Function: Removes the pyruvyl group from chorismate, with concomitant aromatization of the ring, to provide 4-hydroxybenzoate (4HB) for the ubiquinone pathway.
  Evidence for the pathway: by sequence model
Member: 3-octaprenyl-4-hydroxybenzoate carboxy-lyase, gene ubiD (SBO_3855), UniProt Q31UE5, EC 4.1.1.98
  a 4-hydroxy-3-(all-trans-polyprenyl)benzoate + H(+) = a 2-(all-trans-polyprenyl)phenol + CO2 [RHEA:41680]
  Cofactors: prenylated FMN, Mn(2+)
  Location: Cell membrane; Peripheral membrane protein
  Function: Catalyzes the decarboxylation of 3-octaprenyl-4-hydroxy benzoate to 2-octaprenylphenol, an intermediate step in ubiquinone biosynthesis.
  Evidence for the pathway: by sequence model
Member: Ubiquinone/menaquinone biosynthesis C-methyltransferase UbiE, gene ubiE (SBO_3847), UniProt Q31UF3, EC 2.1.1.163, 2.1.1.201
  a 2-demethylmenaquinol + S-adenosyl-L-methionine = a menaquinol + S-adenosyl-L-homocysteine + H(+) [RHEA:42640]
  a 2-methoxy-6-(all-trans-polyprenyl)benzene-1,4-diol + S-adenosyl-L-methionine = a 5-methoxy-2-methyl-3-(all-trans-polyprenyl)benzene-1,4-diol + S-adenosyl-L-homocysteine + H(+) [RHEA:28286]
  Function: Methyltransferase required for the conversion of demethylmenaquinol (DMKH2) to menaquinol (MKH2) and the conversion of 2-polyprenyl-6-methoxy-1,4-benzoquinol (DDMQH2) to 2-polyprenyl-3-methyl-6-methoxy-1,4-benzoquinol (DMQH2).
  Evidence for the pathway: by sequence model
Member: Ubiquinone biosynthesis O-methyltransferase, gene ubiG (SBO_2064), UniProt Q31Z65, EC 2.1.1.222, 2.1.1.64
  a 3-demethylubiquinol + S-adenosyl-L-methionine = a ubiquinol + S-adenosyl-L-homocysteine + H(+) [RHEA:44380]
  a 3-(all-trans-polyprenyl)benzene-1,2-diol + S-adenosyl-L-methionine = a 2-methoxy-6-(all-trans-polyprenyl)phenol + S-adenosyl-L-homocysteine + H(+) [RHEA:31411]
  Function: O-methyltransferase that catalyzes the 2 O-methylation steps in the ubiquinone biosynthetic pathway.
  Evidence for the pathway: by sequence model
Regulator: Probable protein kinase UbiB, gene ubiB (SBO_3849), UniProt Q31UF1, EC 2.7.-.-
  Location: Cell inner membrane; Multi-pass membrane protein
  Function: Is probably a protein kinase regulator of UbiI activity which is involved in aerobic coenzyme Q (ubiquinone) biosynthesis.
